Organism: Homo sapiens

Regulation collected from pathway and interaction resources:
1. Binding partners, no direction known: BRCA1 [HINT, IntAct, LMPID, Lit-BM-17; PMID 16452482, 24073851, 14578343]

Intercellular roles and location: intracellular

Target: BRAT1
Identifier: Q6PJG6
Protein name: Integrator complex assembly factor BRAT1